Organism: Mycoplasmoides genitalium (strain ATCC 33530 / DSM 19775 / NCTC 10195 / G37) (Mycoplasma genitalium)

Sub-pathway: acetyl-CoA from acetate
Step 1 of 2: Acetate kinase, gene ackA (MG357), UniProt P47599, EC 2.7.2.1
  acetate + ATP = acetyl phosphate + ADP [RHEA:11352]
  Cofactors: Mg(2+), Mn(2+)
  Location: Cytoplasm
  Evidence for the pathway: by sequence model
Step 2 of 2: Phosphate acetyltransferase, gene pta (MG299), UniProt P47541, EC 2.3.1.8
  acetyl-CoA + phosphate = acetyl phosphate + CoA [RHEA:19521]
  Location: Cytoplasm

Pathway: acetyl-CoA biosynthesis (metabolic intermediate biosynthesis) in Mycoplasmoides genitalium (strain ATCC 33530 / DSM 19775 / NCTC 10195 / G37) (Mycoplasma genitalium).
